SDC2 (Homo sapiens): relations recorded in Comparative Toxicogenomics Database
Pathway Commons computed the links between genes from records about chemicals. Many just mean that two genes share a chemical or a treatment in the cited papers.

SDC2 has its expression controlled by NOG [PMID 27188386]; TGFB1 [PMID 30165855].
SDC2 has its state changed by OGA.
SDC2 is affected by (+)-catechin [PMID 24763279]; 1-chloro-2,4-dinitrobenzene [PMID 17374397]; 17beta-estradiol [PMID 17121429, 19167446, 19619570, 21185374, 30165855]; 2,3,7,8-tetrachlorodibenzodioxine [PMID 19619570, 19770486, 27562557]; 5-aza-2'-deoxycytidine [PMID 17145863]; Arsenic [PMID 35994080]; Arsenic Trioxide [PMID 12852829, 15725085, 15761015, 22521957]; Bisphenol B [PMID 34186270]; Dasatinib [PMID 20579391]; FR900359 [PMID 37730182]; N(alpha)-methyl-L-tryptophan [PMID 31054353]; Resveratrol [PMID 19167446]; Vitamin E [PMID 19244175]; aflatoxin B1 [PMID 22100608]; all-trans-retinoic acid [PMID 23724009, 33167477]; aristolochic acid A [PMID 33212167]; atazanavir sulfate [PMID 33819548]; benzo[a]pyrene [PMID 19770486, 21632981, 27901495, 32234424]; bisphenol A [PMID 25181051, 30816183, 30903817, 32528016, 33221593, 33670352 and 1 more]; bisphenol F [PMID 34186270]; carbamazepine [PMID 25979313]; chenodeoxycholic acid [PMID 33819548]; copper(II) sulfate [PMID 19549813]; coumestrol [PMID 19167446]; cyclosporin A [PMID 20106945, 25562108, 33819548, 34681664].
SDC2 is affected by deoxycholic acid [PMID 33819548]; diallyl trisulfide [PMID 34995734]; dioxygen [PMID 18803305, 26516004]; dorsomorphin [PMID 27188386]; entinostat [PMID 26272509, 27188386]; enzyme inhibitor [PMID 23301498]; eugenol [PMID 17374397]; glycochenodeoxycholic acid [PMID 33819548]; glycocholic acid [PMID 33819548]; glycodeoxycholic acid [PMID 33819548]; heparin [PMID 26476401]; methylmercury chloride [PMID 28001369]; nefazodone [PMID 33819548]; nickel sulfate [PMID 16780908, 17374397, 22714537]; paclitaxel [PMID 19682730]; paracetamol [PMID 26690555, 33819548]; perfluorobutyric acid [PMID 36251517]; perfluorooctanoic acid [PMID 19162173, 36251517]; phenylmercury acetate [PMID 26272509, 27188386]; protein kinase inhibitor [PMID 28003376]; quercetin [PMID 21632981]; sodium arsenite [PMID 22714537, 25879800]; sulforaphane [PMID 31838189]; sunitinib [PMID 31533062]; temozolomide [PMID 31758290].
SDC2 is affected by tert-butyl hydroperoxide [PMID 15336504]; trichostatin A [PMID 24935251, 26272509, 27188386]; valproic acid [PMID 25979313]; zoledronic acid [PMID 24714768].